yrrT-mtn-yrhABC
Bacillus subtilis 168, DBTBS 4.1

Genes
Genes Synonyms Direction Genome position Function COG ID
yrrT
- 2787846..2788487 COG0030J
mtn mtnN, yrrU - 2787130..2787825 COG0775F
yrhA
- 2785369..2786292

yrhA-BAC  
yrhB
- 2785001..2786140 COG0626E
yrhC
- 2784688..2784918

 

Operon evidence: Northern blotting (3.9kb transcript)
Reference: Hullo MF, et al. (2007)

Promoters

Binding factor Regulation Location Absolute position Binding seq.(cis-element) Experimental evidence
SigA Promoter -59:+10 2788537..2788605 ATAAAATACACAAAGTGTTTTAGTACCTGCTTTTCAGAATATGTGGTATTATAGGAACTGTTCCATCAT Auger S (2003): Thesis: PE
Even S, et al. (2006): PE
YrzC Negative +1:+50 2788497..2788546 GTTCCATCATTAATCCATAGTATACTTATAGGAATTATTAAATATGGAGT Even S, et al. (2006): GS AR RG DP
Choi SY, et al. (2006): FT
Leelakriangsak M, et al. (2007): FT

Terminator

Terminator sequence Absolute position Position from stop codon Free energy [kcal/mol] Downstream of
GAAGAAGCCGACGAATAAAAAAACAGCCATCATCAGAGATGGCTGTTTTTCTGTTATTGT
                       >>>>>>>>      <<<<<<<<
2784661..2784682
6..27
-14.9
yrhC
